MNXR201610: reaction in the MetaNetX namespace

Reaction: sulfate (MNXM58) [side 1] + phosphate (MNXM9) [side 2] = sulfate (MNXM58) [side 2] + phosphate (MNXM9) [side 1]
Mass and charge balanced. Transport between compartments.
Compounds:
- sulfate (MNXM58; chebi:16189), O4S, charge -2, SMILES O=S(=O)([O-])[O-]
- phosphate (MNXM9; chebi:43474), HO4P, charge -2, SMILES [H]OP(=O)([O-])[O-]

The same reaction in each source database:
- Rhea 71631: sulfate(out) + phosphate(in) = sulfate(in) + phosphate(out)
